Relations of Homo sapiens USP16 in Comparative Toxicogenomics Database, through Pathway Commons
Gene-to-gene relations here were derived automatically, often by joining two papers through a shared chemical. They need not mean that one gene acts on the other.

USP16 has its state changed by OGA.
USP16 is affected by CGP 52608 [PMID 28238834]; FR900359 [PMID 37730182]; Gold [PMID 25523186]; Lactic Acid [PMID 30851411]; Resveratrol [PMID 23557933]; aristolochic acid A [PMID 33212167]; benzene [PMID 15929907]; bisphenol A [PMID 29275510]; cadmium dichloride [PMID 26472689]; copper(II) sulfate [PMID 19549813]; coumarin [PMID 35688186]; cyclosporin A [PMID 20106945, 25562108]; dicrotophos [PMID 28302478]; enzyme inhibitor [PMID 23301498]; lead(0) [PMID 28903495]; perfluorooctane-1-sulfonic acid [PMID 27153767]; piroxicam [PMID 21858171]; succimer [PMID 26378955]; thimerosal [PMID 27188386]; valproic acid [PMID 23179753, 25979313].
USP16 is in a complex with RORA.